Kinetic measurements of one enzymatic reaction
Homo sapiens: aldehyde dehydrogenase (NAD+) (EC 1.2.1.3), ALDH2 (P05091). Source: Kinetics and Specificity of Human Liver Aldehyde Dehydrogenases toward Aliphatic, Aromatic, and Fused Polycyclic Aldehydes (PMID 8605195).
  forward direction; tissue liver; pH 9.5, 25 °C; Km(Quinoline-4-carboxaldehyde) 2.8e-06 ± 1e-07 M, kcat 4.667 ± 0.5 s^-1

Reaction: NAD+ + H2O + Quinoline-4-carboxaldehyde <-> NADH + H+ + 4-Quinolinecarboxylic acid (SABIO-RK)